Protein: Pgr (progesterone receptor)
Species: Mus musculus
Database: PhosphoSitePlus regulatory sites
Protein type: DNA-binding; Nuclear receptor; Transcription factor
UniProt: Q00175

Modified sites with a known effect (1):
- S294 phosphorylation: SPIAPGRsPLATTVV | domain Prog_receptor | function: activity, induced; phosphorylation | process: transcription, altered | protein binding: MSK1 (induced); ERK2 (induced); ERK1 (induced) | PMID 17081988
